MNXR162762: Sulfoquinovosyldiacylglycerol synthase(20:5(5Z,8Z,11Z,14Z,17Z)/16:0)

Reaction: 1,2-Diacyl-sn-glycerol(20:5(5Z,8Z,11Z,14Z,17Z)/16:0) + UDP-alpha-D-6-sulfoquinovose = Sulfoquinovosyl diacylglycerol(20:5(5Z,8Z,11Z,14Z,17Z)/16:0) + UDP
Not balanced or not checked.

The same reaction in each source database:
- BiGG SQDGS_EPA_PALM_h (Sulfoquinovosyldiacylglycerol synthase(20:5(5Z,8Z,11Z,14Z,17Z)/16:0)): H+ + UDP C9H11N2O12P2 + Sulfoquinovosyl diacylglycerol(20:5(5Z,8Z,11Z,14Z,17Z)/16:0) = UDP-6-sulfoquinovose + 1,2-Diacyl-sn-glycerol(20:5(5Z,8Z,11Z,14Z,17Z)/16:0)
